Reaction catalysed:
- tRNA(n+1) + phosphate = tRNA(n) + a ribonucleoside 5'-diphosphate
Rhea reactions: tRNA(n+1) + phosphate = tRNA(n) + a ribonucleoside 5'-diphosphate (RHEA:10628)
Cofactors recorded on its proteins: Mg(2+) (1)

Swiss-Prot proteins (420 in 420 organisms):
- Acaryochloris marina (strain MBIC 11017): rph (B0CAB9)
- Acinetobacter baumannii (strain AB0057): rph (B7IBN8)
- Acinetobacter baumannii (strain AB307-0294): rph (B7H2J6)
- Acinetobacter baumannii (strain ACICU): rph (B2I029)
- Acinetobacter baumannii (strain ATCC 17978 / DSM 105126 / CIP 53.77 / LMG 1025 / NCDC KC755 / 5377): rph (A3M0U3)
- Acinetobacter baumannii (strain AYE): rph (B0V5W8)
- Acinetobacter baumannii (strain SDF): rph (B0VMP4)
- Acinetobacter baylyi (strain ATCC 33305 / BD413 / ADP1): rph (Q6FFX5)
- Actinobacillus pleuropneumoniae serotype 3 (strain JL03): rph (B0BRL3)
- Actinobacillus pleuropneumoniae serotype 5b (strain L20): rph (A3MYC7)
- Actinobacillus pleuropneumoniae serotype 7 (strain AP76): rph (B3GZP5)
- Actinobacillus succinogenes (strain ATCC 55618 / DSM 22257 / CCUG 43843 / 130Z): rph (A6VLF1)
- Afipia carboxidovorans (strain ATCC 49405 / DSM 1227 / KCTC 32145 / OM5) (Oligotropha carboxidovorans): rph (B6JCH9)
- Agrobacterium fabrum (strain C58 / ATCC 33970) (Agrobacterium tumefaciens (strain C58)): rph (Q8UIG8)
- Alcanivorax borkumensis (strain ATCC 700651 / DSM 11573 / NCIMB 13689 / SK2): rph (Q0VT66)
- Aliivibrio fischeri (strain ATCC 700601 / ES114) (Vibrio fischeri): rph (Q5E8P0)
- Aliivibrio fischeri (strain MJ11) (Vibrio fischeri): rph (B5FFE2)
- Aliivibrio salmonicida (strain LFI1238) (Vibrio salmonicida (strain LFI1238)): rph (B6EPI9)
- Alkalilimnicola ehrlichii (strain ATCC BAA-1101 / DSM 17681 / MLHE-1): rph (Q0A5V1)
- Alteromonas mediterranea (strain DSM 17117 / CIP 110805 / LMG 28347 / Deep ecotype): rph1 (B4S201)
- Anaeromyxobacter dehalogenans (strain 2CP-C): rph (Q2IEX1)
- Anaeromyxobacter dehalogenans (strain ATCC BAA-258 / DSM 21875 / 2CP-1): rph (B8J5H5)
- Anaeromyxobacter sp. (strain Fw109-5): rph (A7HFW3)
- Anaeromyxobacter sp. (strain K): rph (B4UBI2)
- Anoxybacillus flavithermus (strain DSM 21510 / WK1): rph (B7GH12)
- Aquifex aeolicus (strain VF5): rph (O67069)
- Aromatoleum aromaticum (strain DSM 19018 / LMG 30748 / EbN1) (Azoarcus sp. (strain EbN1)): rph (Q5P5J6)
- Azoarcus olearius: rph (A1KCM3)
- Azorhizobium caulinodans (strain ATCC 43989 / DSM 5975 / JCM 20966 / LMG 6465 / NBRC 14845 / NCIMB 13405 / ORS 571): rph (A8HV93)
- Azotobacter vinelandii (strain DJ / ATCC BAA-1303): rph (C1DI48)
- Bacillus anthracis: rph (Q81LA9)
- Bacillus anthracis (strain A0248): rph (C3PA74)
- Bacillus anthracis (strain CDC 684 / NRRL 3495): rph (C3L7T5)
- Bacillus cereus (strain 03BB102): rph (C1ETS9)
- Bacillus cereus (strain AH187): rph (B7HQP4)
- Bacillus cereus (strain AH820): rph (B7JQ74)
- Bacillus cereus (strain ATCC 10987 / NRS 248): rph (Q72ZT1)
- Bacillus cereus (strain ATCC 14579 / DSM 31 / CCUG 7414 / JCM 2152 / NBRC 15305 / NCIMB 9373 / NCTC 2599 / NRRL B-3711): rph (Q817P3)
- Bacillus cereus (strain B4264): rph (B7HEB3)
- Bacillus cereus (strain G9842): rph (B7IIZ1)
- Bacillus cereus (strain Q1): rph (B9IZ73)
- Bacillus cereus (strain ZK / E33L): rph (Q633V4)
- Bacillus cytotoxicus (strain DSM 22905 / CIP 110041 / 391-98 / NVH 391-98): rph (A7GTG6)
- Bacillus licheniformis (strain ATCC 14580 / DSM 13 / JCM 2505 / CCUG 7422 / NBRC 12200 / NCIMB 9375 / NCTC 10341 / NRRL NRS-1264 / Gibson 46): rph (Q65GG2)
- Bacillus mycoides (strain KBAB4) (Bacillus weihenstephanensis): rph (A9VIV4)
- Bacillus pumilus (strain SAFR-032): rph (A8FFY6)
- Bacillus subtilis (strain 168): rph (P28619)
- Bacillus thuringiensis subsp. konkukian (strain 97-27): rph (Q6HD42)
- Bacillus velezensis (strain DSM 23117 / BGSC 10A6 / LMG 26770 / FZB42) (Bacillus amyloliquefaciens subsp. plantarum): rph (A7Z7C6)
- Bdellovibrio bacteriovorus (strain ATCC 15356 / DSM 50701 / NCIMB 9529 / HD100): rph (Q6MJR9)
- Beijerinckia indica subsp. indica (strain ATCC 9039 / DSM 1715 / NCIMB 8712): rph (B2IH14)
- Bifidobacterium longum (strain NCC 2705): rph (Q8G7I0)
- Bordetella bronchiseptica (strain ATCC BAA-588 / NCTC 13252 / RB50) (Alcaligenes bronchisepticus): rph (Q7WI90)
- Bordetella parapertussis (strain 12822 / ATCC BAA-587 / NCTC 13253): rph (Q7W6C1)
- Bordetella pertussis (strain Tohama I / ATCC BAA-589 / NCTC 13251): rph (Q7VXY3)
- Bradyrhizobium diazoefficiens (strain JCM 10833 / BCRC 13528 / IAM 13628 / NBRC 14792 / USDA 110): rph (Q89WK4)
- Bradyrhizobium sp. (strain BTAi1 / ATCC BAA-1182): rph (A5E8I9)
- Bradyrhizobium sp. (strain ORS 278): rph (A4YJR3)
- Brevibacillus brevis (strain 47 / JCM 6285 / NBRC 100599): rph (C0ZAF8)
- Brucella abortus (strain 2308): rph (Q2YP33)
- Brucella abortus (strain S19): rph (B2S8G4)
- Brucella abortus biovar 1 (strain 9-941): rph (Q57FK3)
- Brucella anthropi (strain ATCC 49188 / DSM 6882 / CCUG 24695 / JCM 21032 / LMG 3331 / NBRC 15819 / NCTC 12168 / Alc 37) (Ochrobactrum anthropi): rph (A6WVA9)
- Brucella canis (strain ATCC 23365 / NCTC 10854 / RM-666): rph (A9M7B8)
- Brucella melitensis biotype 1 (strain ATCC 23456 / CCUG 17765 / NCTC 10094 / 16M): rph (Q8YEV2)
- Brucella melitensis biotype 2 (strain ATCC 23457): rph (C0RGM7)
- Brucella ovis (strain ATCC 25840 / 63/290 / NCTC 10512): rph (A5VNA8)
- Brucella suis (strain ATCC 23445 / NCTC 10510): rph (B0CJ32)
- Brucella suis biovar 1 (strain 1330): rph (Q8G2Y5)
- Burkholderia ambifaria (strain ATCC BAA-244 / DSM 16087 / CCUG 44356 / LMG 19182 / AMMD) (Burkholderia cepacia (strain AMMD)): rph (Q0BHF7)
- Burkholderia ambifaria (strain MC40-6): rph (B1YUN3)
- Burkholderia cenocepacia (strain ATCC BAA-245 / DSM 16553 / LMG 16656 / NCTC 13227 / J2315 / CF5610) (Burkholderia cepacia (strain J2315)): rph (B4EBP8)
- Burkholderia cenocepacia (strain HI2424): rph (A0K5H3)
- Burkholderia lata (strain ATCC 17760 / DSM 23089 / LMG 22485 / NCIMB 9086 / R18194 / 383): rph (Q39IL4)
- Burkholderia mallei (strain ATCC 23344): rph (Q62HZ8)
- Burkholderia mallei (strain NCTC 10229): rph (A2S9I2)
- Burkholderia mallei (strain NCTC 10247): rph (A3MML4)
- Burkholderia multivorans (strain ATCC 17616 / 249): rph (A9AEQ7)
- Burkholderia orbicola (strain AU 1054): rph (Q1BY75)
- Burkholderia orbicola (strain MC0-3): rph (B1JXM2)
- Burkholderia pseudomallei (strain 1106a): rph (A3NY37)
- Burkholderia pseudomallei (strain 668): rph (A3NC95)
- Burkholderia pseudomallei (strain K96243): rph (Q63RV5)
- Burkholderia thailandensis (strain ATCC 700388 / DSM 13276 / CCUG 48851 / CIP 106301 / E264): rph (Q2SY74)
- Burkholderia vietnamiensis (strain G4 / LMG 22486) (Burkholderia cepacia (strain R1808)): rph (A4JCC2)
- Caldanaerobacter subterraneus subsp. tengcongensis (strain DSM 15242 / JCM 11007 / NBRC 100824 / MB4) (Thermoanaerobacter tengcongensis): rph (Q8RC30)
- Caldicellulosiruptor bescii (strain ATCC BAA-1888 / DSM 6725 / KCTC 15123 / Z-1320) (Anaerocellum thermophilum): rph (B9MQJ8)
- Caldicellulosiruptor saccharolyticus (strain ATCC 43494 / DSM 8903 / Tp8T 6331): rph (A4XI64)
- Carboxydothermus hydrogenoformans (strain ATCC BAA-161 / DSM 6008 / Z-2901): rph (Q3AFA0)
- Caulobacter sp. (strain K31): rph (B0T369)
- Caulobacter vibrioides (strain ATCC 19089 / CIP 103742 / CB 15) (Caulobacter crescentus): rph (P0CAW5)
- Caulobacter vibrioides (strain NA1000 / CB15N) (Caulobacter crescentus): rph (B8GXP2)
- Cellvibrio japonicus (strain Ueda107) (Pseudomonas fluorescens subsp. cellulosa): rph (B3PGE8)
- Cereibacter sphaeroides (strain ATCC 17025 / ATH 2.4.3) (Rhodobacter sphaeroides): rph (A4WVY1)
- Cereibacter sphaeroides (strain ATCC 17029 / ATH 2.4.9) (Rhodobacter sphaeroides): rph (A3PNR8)
- Cereibacter sphaeroides (strain KD131 / KCTC 12085) (Rhodobacter sphaeroides): rph (B9KPU4)
- Chelativorans sp. (strain BNC1): rph (Q11B42)
- Chromobacterium violaceum (strain ATCC 12472 / DSM 30191 / JCM 1249 / CCUG 213 / NBRC 12614 / NCIMB 9131 / NCTC 9757 / MK): rph (Q7MBD4)
- Citrobacter koseri (strain ATCC BAA-895 / CDC 4225-83 / SGSC4696): rph (A8ARN1)
- Clostridium botulinum (strain Alaska E43 / Type E3): rph (B2UZ31)
- Clostridium botulinum (strain Eklund 17B / Type B): rph (B2TJ05)
- Clostridium kluyveri (strain ATCC 8527 / DSM 555 / NBRC 12016 / NCIMB 10680 / K1): rph (A5N2V9)
- Clostridium kluyveri (strain NBRC 12016): rph (B9DWL2)
- Clostridium perfringens (strain 13 / Type A): rph (Q8XI67)
- Clostridium perfringens (strain ATCC 13124 / DSM 756 / JCM 1290 / NCIMB 6125 / NCTC 8237 / Type A): rph (Q0TN64)
- Clostridium perfringens (strain SM101 / Type A): rph (Q0SQU1)
- Colwellia psychrerythraea (strain 34H / ATCC BAA-681) (Vibrio psychroerythus): rph (Q48AN3)
- Corynebacterium diphtheriae (strain ATCC 700971 / NCTC 13129 / Biotype gravis): rph (Q6NFN6)
- Corynebacterium efficiens (strain DSM 44549 / YS-314 / AJ 12310 / JCM 11189 / NBRC 100395): rph (Q8FMU8)
- Corynebacterium glutamicum (strain ATCC 13032 / DSM 20300 / JCM 1318 / BCRC 11384 / CCUG 27702 / LMG 3730 / NBRC 12168 / NCIMB 10025 / NRRL B-2784 / 534): rph (Q8NMR4)
- Corynebacterium glutamicum (strain R): rph (A4QGQ6)
- Corynebacterium kroppenstedtii (strain DSM 44385 / JCM 11950 / CIP 105744 / CCUG 35717): rph (C4LJY5)
- Coxiella burnetii (strain Dugway 5J108-111): rph (A9KGR9)
- Coxiella burnetii (strain RSA 331 / Henzerling II): rph (A9NB33)
- Coxiella burnetii (strain RSA 493 / Nine Mile phase I): rph (Q83EL9)
- Crocosphaera subtropica (strain ATCC 51142 / BH68) (Cyanothece sp. (strain ATCC 51142)): rph (B1WUL8)
- Cupriavidus metallidurans (strain ATCC 43123 / DSM 2839 / NBRC 102507 / CH34) (Ralstonia metallidurans): rph (Q1LQ38)
- Cupriavidus necator (strain ATCC 17699 / DSM 428 / KCTC 22496 / NCIMB 10442 / H16 / Stanier 337) (Ralstonia eutropha): rph (Q0KD27)
- Cupriavidus taiwanensis (strain DSM 17343 / BCRC 17206 / CCUG 44338 / CIP 107171 / LMG 19424 / R1) (Ralstonia taiwanensis (strain LMG 19424)): rph (B3R3N0)
- Cutibacterium acnes (strain DSM 16379 / KPA171202) (Propionibacterium acnes): rph (Q6A759)
- Cyanothece sp. (strain PCC 7425 / ATCC 29141): rph (B8HPC6)
- Dechloromonas aromatica (strain RCB): rph (Q479A2)
- Dehalococcoides mccartyi (strain ATCC BAA-2100 / JCM 16839 / KCTC 5957 / BAV1): rph (A5FQ49)
- Dehalococcoides mccartyi (strain ATCC BAA-2266 / KCTC 15142 / 195) (Dehalococcoides ethenogenes (strain 195)): rph (Q3Z6Z8)
- Dehalococcoides mccartyi (strain CBDB1): rph (Q3ZYH8)
- Deinococcus radiodurans (strain ATCC 13939 / DSM 20539 / JCM 16871 / CCUG 27074 / LMG 4051 / NBRC 15346 / NCIMB 9279 / VKM B-1422 / R1): rph (Q9RU11)
- Desulforamulus reducens (strain ATCC BAA-1160 / DSM 100696 / MI-1) (Desulfotomaculum reducens): rph (A4J7Y7)
- Desulforudis audaxviator (strain MP104C): rph (B1I4W9)
- Desulfotalea psychrophila (strain LSv54 / DSM 12343): rph (Q6ANS2)
- Dichelobacter nodosus (strain VCS1703A): rph (A5EV74)
- Dictyoglomus thermophilum (strain ATCC 35947 / DSM 3960 / H-6-12): rph (B5YEU4)
- Dictyoglomus turgidum (strain DSM 6724 / Z-1310): rph (B8E0G7)
- Dinoroseobacter shibae (strain DSM 16493 / NCIMB 14021 / DFL 12): rph (A8LPD1)
- Ectopseudomonas mendocina (strain ymp) (Pseudomonas mendocina): rph (A4Y0L7)
- Edwardsiella ictaluri (strain 93-146): rph (C5B9C9)
- Enterobacter sp. (strain 638): rph (A4W506)
- Erwinia tasmaniensis (strain DSM 17950 / CFBP 7177 / CIP 109463 / NCPPB 4357 / Et1/99): rph (B2VF76)
- Erythrobacter litoralis (strain HTCC2594): rph (Q2NAJ7)
- Escherichia coli (strain ATCC 8739 / DSM 1576 / NBRC 3972 / NCIMB 8545 / WDCM 00012 / Crooks): rph (B1IYV7)
- Escherichia coli (strain K12 / MC4100 / BW2952): rph (P0CG18)
- Escherichia coli (strain SE11): rph (B6I3M0)
- Escherichia coli (strain SMS-3-5 / SECEC): rph (B1LK80)
- Escherichia coli O127:H6 (strain E2348/69 / EPEC): rph (B7UM50)
- Escherichia coli O139:H28 (strain E24377A / ETEC): rph (A7ZTJ4)
- Escherichia coli O157:H7: rph (P66680)
- Escherichia coli O157:H7 (strain EC4115 / EHEC): rph (B5YWE1)
- Escherichia coli O1:K1 / APEC: rph (A1AHH4)
- Escherichia coli O6:H1 (strain CFT073 / ATCC 700928 / UPEC): rph (P66679)
- Escherichia coli O6:K15:H31 (strain 536 / UPEC): rph (Q0TBG6)
- Escherichia coli O9:H4 (strain HS): rph (A8A6A5)
- Exiguobacterium artemiae (strain DSM 17290 / CCUG 55495 / CIP 109462 / JCM 13490 / 255-15) (Exiguobacterium sibiricum): rph (B1YJW6)
- Francisella philomiragia subsp. philomiragia (strain ATCC 25017 / CCUG 19701 / FSC 153 / O#319-036): rph (B0U040)
- Francisella tularensis subsp. holarctica (strain FTNF002-00 / FTA): rph (A7NA52)
- Francisella tularensis subsp. holarctica (strain LVS): rph (Q2A562)
- Francisella tularensis subsp. holarctica (strain OSU18): rph (Q0BNH8)
- Francisella tularensis subsp. mediasiatica (strain FSC147): rph (B2SF43)
- Francisella tularensis subsp. novicida (strain ATCC 15482 / CCUG 33449 / U112): rph (A0Q4X5)
- Francisella tularensis subsp. tularensis (strain FSC 198): rph (Q14HY4)
- Francisella tularensis subsp. tularensis (strain SCHU S4 / Schu 4): rph (Q5NGI2)
- Francisella tularensis subsp. tularensis (strain WY96-3418): rph (A4IYU1)
- Frankia casuarinae (strain DSM 45818 / CECT 9043 / HFP020203 / CcI3): rph (Q2JEN8)
- Geobacillus kaustophilus (strain HTA426): rph (Q5KWI5)
- Geobacillus sp. (strain WCH70): rph (C5D5M7)
- Geobacillus thermodenitrificans (strain NG80-2): rph (A4IRI5)
- Geobacter metallireducens (strain ATCC 53774 / DSM 7210 / GS-15): rph (Q39UG9)
- Geobacter sulfurreducens (strain ATCC 51573 / DSM 12127 / PCA): rph (Q74C79)
- Geotalea daltonii (strain DSM 22248 / JCM 15807 / FRC-32) (Geobacter daltonii): rph (B9M3E3)
- Geotalea uraniireducens (strain Rf4) (Geobacter uraniireducens): rph (A5G3S1)
- Gillisella ampelina (strain ATCC BAA-846 / DSM 112012 / S4) (Agrobacterium vitis): rph (B9JZG3)
- Glaesserella parasuis serovar 5 (strain SH0165) (Haemophilus parasuis): rph (B8F6D8)
- Gloeothece citriformis (strain PCC 7424) (Cyanothece sp. (strain PCC 7424)): rph (B7KB81)
- Haemophilus ducreyi (strain 35000HP / ATCC 700724): rph (Q7VP10)
- Haemophilus influenzae (strain 86-028NP): rph (Q4QNR6)
- Haemophilus influenzae (strain ATCC 51907 / DSM 11121 / KW20 / Rd): rph (P44444)
- Haemophilus influenzae (strain PittEE): rph (A5UAL6)
- Haemophilus influenzae (strain PittGG): rph (A5UG91)
- Hahella chejuensis (strain KCTC 2396): rph (Q2S8P0)
- Halalkalibacterium halodurans (strain ATCC BAA-125 / DSM 18197 / FERM 7344 / JCM 9153 / C-125) (Bacillus halodurans): rph (Q9K8D8)
- Halorhodospira halophila (strain DSM 244 / SL1) (Ectothiorhodospira halophila (strain DSM 244 / SL1)): rph (A1WVN7)
- Hamiltonella defensa subsp. Acyrthosiphon pisum (strain 5AT): rph (C4K3X0)
- Histophilus somni (strain 129Pt) (Haemophilus somnus): rph (Q0I4U1)
- Histophilus somni (strain 2336) (Haemophilus somnus): rph (B0UWM2)
- Hydrogenobaculum sp. (strain Y04AAS1): rph (B4U8T3)
- Idiomarina loihiensis (strain ATCC BAA-735 / DSM 15497 / L2-TR): rph (Q5QYL5)
- Klebsiella pneumoniae subsp. pneumoniae (strain ATCC 700721 / MGH 78578): rph (A6TFN5)
- Klebsiella variicola (strain 342) (Klebsiella pneumoniae): rph (B5XTF9)
- Laribacter hongkongensis (strain HLHK9): rph (C1DCK5)
- Legionella pneumophila: rph (Q9X528)
- Legionella pneumophila (strain Corby): rph (A5IDJ5)
- Legionella pneumophila (strain Lens): rph (Q5WV28)
- Legionella pneumophila (strain Paris): rph (Q5X3P0)
- Legionella pneumophila subsp. pneumophila (strain Philadelphia 1 / ATCC 33152 / DSM 7513): rph (Q5ZTZ6)
- Leifsonia xyli subsp. xyli (strain CTCB07): rph (Q6AEK9)
- Listeria innocua serovar 6a (strain ATCC BAA-680 / CLIP 11262): rph (Q92CH1)
- Listeria monocytogenes serotype 4a (strain HCC23): rph (B8DHZ4)
- Listeria monocytogenes serotype 4b (strain CLIP80459): rph (C1L2E3)
- Listeria monocytogenes serotype 4b (strain F2365): rph (Q720J1)
- Listeria monocytogenes serovar 1/2a (strain ATCC BAA-679 / EGD-e): rph (Q8Y7N6)
- Listeria welshimeri serovar 6b (strain ATCC 35897 / DSM 20650 / CCUG 15529 / CIP 8149 / NCTC 11857 / SLCC 5334 / V8): rph (A0AHX9)
- Mannheimia haemolytica (Pasteurella haemolytica): rph (Q9AES0)
- Mannheimia succiniciproducens (strain KCTC 0769BP / MBEL55E): rph (Q65W01)
- Maricaulis maris (strain MCS10) (Caulobacter maris): rph (Q0AKA6)
- Marinobacter nauticus (strain ATCC 700491 / DSM 11845 / VT8) (Marinobacter aquaeolei): rph (A1TY30)
- Marinomonas sp. (strain MWYL1): rph (A6W3H7)
- Mesorhizobium japonicum (strain LMG 29417 / CECT 9101 / MAFF 303099) (Mesorhizobium loti (strain MAFF 303099)): rph (Q98DN6)
- Methylobacillus flagellatus (strain ATCC 51484 / DSM 6875 / VKM B-1610 / KT): rph (Q1GXA4)
- Methylobacterium nodulans (strain LMG 21967 / CNCM I-2342 / ORS 2060): rph (B8IFR7)
- Methylobacterium radiotolerans (strain ATCC 27329 / DSM 1819 / JCM 2831 / NBRC 15690 / NCIMB 10815 / 0-1): rph (B1M4N1)
- Methylobacterium sp. (strain 4-46): rph (B0UP55)
- Methylocella silvestris (strain DSM 15510 / CIP 108128 / LMG 27833 / NCIMB 13906 / BL2): rph (B8ERN7)
- Methylococcus capsulatus (strain ATCC 33009 / NCIMB 11132 / Bath): rph (Q602N9)
- Methylorubrum extorquens (strain CM4 / NCIMB 13688) (Methylobacterium extorquens): rph (B7L092)
- Methylorubrum extorquens (strain PA1) (Methylobacterium extorquens): rph (A9VZR7)
- Methylorubrum populi (strain ATCC BAA-705 / NCIMB 13946 / BJ001) (Methylobacterium populi): rph (B1ZJ73)
- Moorella thermoacetica (strain ATCC 39073 / JCM 9320): rph (Q2RL40)
- Mycobacterium avium (strain 104): rph (A0QD04)
- Mycobacterium bovis (strain ATCC BAA-935 / AF2122/97): rph (Q7U076)
- Mycobacterium bovis (strain BCG / Pasteur 1173P2): rph (A1KID0)
- Mycobacterium bovis (strain BCG / Tokyo 172 / ATCC 35737 / TMC 1019): rph (C1AMY5)
- Mycobacterium leprae (strain Br4923): rph (B8ZR59)
- Mycobacterium leprae (strain TN): rph (P37939)
- Mycobacterium sp. (strain JLS): rph (A3Q379)
- Mycobacterium sp. (strain KMS): rph (A1UJV2)
- Mycobacterium sp. (strain MCS): rph (Q1B585)
- Mycobacterium tuberculosis (strain ATCC 25177 / H37Ra): rph (A5U240)
- Mycobacterium tuberculosis (strain ATCC 25618 / H37Rv): rph (P9WGZ7)
- Mycobacterium tuberculosis (strain CDC 1551 / Oshkosh): rph (P9WGZ6)
- Mycobacterium ulcerans (strain Agy99): rph (A0PUG0)
- Mycobacteroides abscessus (strain ATCC 19977 / DSM 44196 / CCUG 20993 / CIP 104536 / JCM 13569 / NCTC 13031 / TMC 1543 / L948) (Mycobacterium abscessus): rph (B1MLZ3)
- Mycolicibacterium gilvum (strain PYR-GCK) (Mycobacterium gilvum (strain PYR-GCK)): rph (A4T8F7)
- Mycolicibacterium paratuberculosis (strain ATCC BAA-968 / K-10) (Mycobacterium paratuberculosis): rph (Q73X87)
- Mycolicibacterium smegmatis (strain ATCC 700084 / mc(2)155) (Mycobacterium smegmatis): rph (A0R1W8)
- Mycolicibacterium vanbaalenii (strain DSM 7251 / JCM 13017 / BCRC 16820 / KCTC 9966 / NRRL B-24157 / PYR-1) (Mycobacterium vanbaalenii): rph (A1TD14)
- Myxococcus xanthus (strain DK1622): rph (Q1DAT4)
- Neisseria gonorrhoeae (strain ATCC 700825 / FA 1090): rph (Q5F840)
- Neisseria gonorrhoeae (strain NCCP11945): rph (B4RL28)
- Neisseria meningitidis serogroup A / serotype 4A (strain DSM 15465 / Z2491): rph (Q9JTN2)
- Neisseria meningitidis serogroup B (strain ATCC BAA-335 / MC58): rph (Q9JYN5)
- Neisseria meningitidis serogroup C (strain 053442): rph (A9M0T5)
- Neisseria meningitidis serogroup C / serotype 2a (strain ATCC 700532 / DSM 15464 / FAM18): rph (A1KUT9)
- Nitrobacter hamburgensis (strain DSM 10229 / NCIMB 13809 / X14): rph (Q1QRU5)
- Nitrobacter winogradskyi (strain ATCC 25391 / DSM 10237 / CIP 104748 / NCIMB 11846 / Nb-255): rph (Q3SW80)
- Nitrosococcus oceani (strain ATCC 19707 / BCRC 17464 / JCM 30415 / NCIMB 11848 / C-107): rph (Q3J8F0)
- Nitrosomonas europaea (strain ATCC 19718 / CIP 103999 / KCTC 2705 / NBRC 14298): rph (Q82XJ4)
- Nitrosomonas eutropha (strain DSM 101675 / C91 / Nm57): rph (Q0AJ79)
- Nitrosospira multiformis (strain ATCC 25196 / NCIMB 11849 / C 71): rph (Q2YCZ6)
- Nocardia farcinica (strain IFM 10152): rph (Q5Z0V1)
- Nocardioides sp. (strain ATCC BAA-499 / JS614): rph (A1SGA2)
- Nostoc punctiforme (strain ATCC 29133 / PCC 73102): rph (B2J9Q1)
- Nostoc sp. (strain PCC 7120 / SAG 25.82 / UTEX 2576): rph (Q8Z0M2)
- Oceanobacillus iheyensis (strain DSM 14371 / CIP 107618 / JCM 11309 / KCTC 3954 / HTE831): rph (Q8EPJ5)
- Paraburkholderia phymatum (strain DSM 17167 / CIP 108236 / LMG 21445 / STM815) (Burkholderia phymatum): rph (B2JEI0)
- Paraburkholderia phytofirmans (strain DSM 17436 / LMG 22146 / PsJN) (Burkholderia phytofirmans): rph (B2T6B5)
- Paraburkholderia xenovorans (strain LB400): rph (Q13V47)
- Parafrankia sp. (strain EAN1pec): rph (A8L766)
- Parasynechococcus marenigrum (strain WH8102): rph (Q7U9I1)
- Parvibaculum lavamentivorans (strain DS-1 / DSM 13023 / NCIMB 13966): rph (A7HZ45)
- Pasteurella multocida (strain Pm70): rph (Q9CJW5)
- Pectobacterium atrosepticum (strain SCRI 1043 / ATCC BAA-672) (Erwinia carotovora subsp. atroseptica): rph (Q6DAW2)
- Pectobacterium carotovorum subsp. carotovorum (strain PC1): rph (C6DIC7)
- Persephonella marina (strain DSM 14350 / EX-H1): rph (C0QTN9)
- Phenylobacterium zucineum (strain HLK1): rph (B4RC87)
- Photobacterium profundum (strain SS9): rph (Q6LVN8)
- Photorhabdus laumondii subsp. laumondii (strain DSM 15139 / CIP 105565 / TT01) (Photorhabdus luminescens subsp. laumondii): rph (Q7MAX2)
- Prochlorococcus marinus (strain MIT 9313): rph (Q7V4V8)
- Proteus mirabilis (strain HI4320): rph (B4F0W3)
- Pseudoalteromonas atlantica (strain T6c / ATCC BAA-1087): rph (Q15MV7)
- Pseudoalteromonas translucida (strain TAC 125): rph (Q3IJI0)
- Pseudomonas aeruginosa (strain ATCC 15692 / DSM 22644 / CIP 104116 / JCM 14847 / LMG 12228 / 1C / PRS 101 / PAO1): rph (P50597)
- Pseudomonas aeruginosa (strain LESB58): rph (B7V5M5)
- Pseudomonas aeruginosa (strain UCBPP-PA14): rph (Q02E28)
- Pseudomonas fluorescens (strain ATCC BAA-477 / NRRL B-23932 / Pf-5): rph (Q4K3R6)
- Pseudomonas fluorescens (strain Pf0-1): rph (Q3K4M0)
- Pseudomonas fluorescens (strain SBW25): rph (C3K479)
- Pseudomonas paraeruginosa (strain DSM 24068 / PA7) (Pseudomonas aeruginosa (strain PA7)): rph (A6VEE1)
- Pseudomonas putida (strain ATCC 47054 / DSM 6125 / CFBP 8728 / NCIMB 11950 / KT2440): rph (Q88C89)
- Pseudomonas putida (strain ATCC 700007 / DSM 6899 / JCM 31910 / BCRC 17059 / LMG 24140 / F1): rph (A5WB10)
- Pseudomonas putida (strain GB-1): rph (B0KQ94)
- Pseudomonas putida (strain W619): rph (B1J4L4)
- Pseudomonas syringae pv. syringae (strain B728a): rph (Q4ZZY6)
- Pseudomonas syringae pv. tomato (strain ATCC BAA-871 / DC3000): rph (Q88BE0)
- Psychrobacter arcticus (strain DSM 17307 / VKM B-2377 / 273-4): rph (Q4FQJ5)
- Psychrobacter cryohalolentis (strain ATCC BAA-1226 / DSM 17306 / VKM B-2378 / K5): rph (Q1Q8S2)
- Psychrobacter sp. (strain PRwf-1): rph (A5WHJ0)
- Psychromonas ingrahamii (strain DSM 17664 / CCUG 51855 / 37): rph (A1T097)
- Ralstonia nicotianae (strain ATCC BAA-1114 / GMI1000) (Ralstonia solanacearum): rph (Q8XXF5)
- Ralstonia pickettii (strain 12J): rph (B2U8D8)
- Rhizobium etli (strain ATCC 51251 / DSM 11541 / JCM 21823 / NBRC 15573 / CFN 42): rph (Q2KDA1)
- Rhizobium etli (strain CIAT 652): rph (B3PZA2)
- Rhizobium johnstonii (strain DSM 114642 / LMG 32736 / 3841) (Rhizobium leguminosarum bv. viciae): rph (Q1MMD1)
- Rhizobium leguminosarum bv. trifolii (strain WSM2304): rph (B5ZMW8)
- Rhizobium meliloti (strain 1021) (Ensifer meliloti) (Sinorhizobium meliloti): rph (Q92SK2)
- Rhizobium rhizogenes (strain K84 / ATCC BAA-868) (Agrobacterium radiobacter): rph (B9J7T9)
- Rhizorhabdus wittichii (strain DSM 6014 / CCUG 31198 / JCM 15750 / NBRC 105917 / EY 4224 / RW1) (Sphingomonas wittichii): rph (A5V3R9)
- Rhodococcus erythropolis (strain PR4 / NBRC 100887): rph (C1A1V2)
- Rhodopirellula baltica (strain DSM 10527 / NCIMB 13988 / SH1): rph (Q7URE2)
- Rhodopseudomonas palustris (strain ATCC BAA-98 / CGA009): rph (Q6NCY8)
- Rhodopseudomonas palustris (strain BisB18): rph (Q21CI6)
- Rhodopseudomonas palustris (strain BisB5): rph (Q13E56)
- Rhodopseudomonas palustris (strain HaA2): rph (Q2J324)
- Rhodopseudomonas palustris (strain TIE-1): rph (B3Q968)
- Rhodospirillum rubrum (strain ATCC 11170 / ATH 1.1.1 / DSM 467 / LMG 4362 / NCIMB 8255 / S1): rph (Q2RN60)
- Rickettsia africae (strain ESF-5): rph (C3PP75)
- Rickettsia akari (strain Hartford): rph (A8GPB9)
- Rickettsia bellii (strain OSU 85-389): rph (A8GW25)
- Rickettsia bellii (strain RML369-C): rph (Q1RIX6)
- Rickettsia canadensis (strain McKiel): rph (A8EY33)
- Rickettsia conorii (strain ATCC VR-613 / Malish 7): rph (Q92GZ7)
- Rickettsia felis (strain ATCC VR-1525 / URRWXCal2) (Rickettsia azadi): rph (Q4UJN4)
- Rickettsia peacockii (strain Rustic): rph (C4K2U2)
- Rickettsia prowazekii (strain Madrid E): rph (Q9ZCT5)
- Rickettsia rickettsii (strain Iowa): rph (B0BUM3)
- Rickettsia rickettsii (strain Sheila Smith): rph (A8GT33)
- Roseobacter denitrificans (strain ATCC 33942 / OCh 114) (Erythrobacter sp. (strain OCh 114)) (Roseobacter denitrificans): rph (Q16D02)
- Ruegeria pomeroyi (strain ATCC 700808 / DSM 15171 / DSS-3) (Silicibacter pomeroyi): rph (Q5LWF6)
- Ruegeria sp. (strain TM1040) (Silicibacter sp.): rph (Q1GCL2)
- Ruminiclostridium cellulolyticum (strain ATCC 35319 / DSM 5812 / JCM 6584 / H10) (Clostridium cellulolyticum): rph (B8I1A8)
- Saccharophagus degradans (strain 2-40 / ATCC 43961 / DSM 17024): rph (Q21EE1)
- Saccharopolyspora erythraea (strain ATCC 11635 / DSM 40517 / JCM 4748 / NBRC 13426 / NCIMB 8594 / NRRL 2338): rph (A4F913)
- Salinispora arenicola (strain CNS-205): rph (A8M4I1)
- Salinispora tropica (strain ATCC BAA-916 / DSM 44818 / JCM 13857 / NBRC 105044 / CNB-440): rph (A4X3X5)
- Salmonella agona (strain SL483): rph (B5EXE7)
- Salmonella arizonae (strain ATCC BAA-731 / CDC346-86 / RSK2980): rph (A9MKN2)
- Salmonella choleraesuis (strain SC-B67): rph (Q57I99)
- Salmonella dublin (strain CT_02021853): rph (B5FM66)
- Salmonella enteritidis PT4 (strain P125109): rph (B5R5G7)
- Salmonella gallinarum (strain 287/91 / NCTC 13346): rph (B5RG80)
- Salmonella heidelberg (strain SL476): rph (B4T9Y6)
- Salmonella newport (strain SL254): rph (B4SXE4)
- Salmonella paratyphi A (strain AKU_12601): rph (B5BI17)
- Salmonella paratyphi A (strain ATCC 9150 / SARB42): rph (Q5PC25)
- Salmonella schwarzengrund (strain CVM19633): rph (B4TZY4)
- Salmonella typhi: rph (P0A2C4)
- Salmonella typhimurium (strain LT2 / SGSC1412 / ATCC 700720): rph (P0A2C3)
- Serratia proteamaculans (strain 568): rph (A8GLF0)
- Shewanella amazonensis (strain ATCC BAA-1098 / SB2B): rph (A1S2C5)
- Shewanella baltica (strain OS155 / ATCC BAA-1091): rph (A3CZI9)
- Shewanella baltica (strain OS185): rph (A6WI99)
- Shewanella baltica (strain OS195): rph (A9KXZ7)
- Shewanella baltica (strain OS223): rph (B8E4I8)
- Shewanella denitrificans (strain OS217 / ATCC BAA-1090 / DSM 15013): rph (Q12SG2)
- Shewanella frigidimarina (strain NCIMB 400): rph (Q07WF3)
- Shewanella halifaxensis (strain HAW-EB4): rph (B0TQK4)
- Shewanella loihica (strain ATCC BAA-1088 / PV-4): rph (A3QIQ6)
- Shewanella oneidensis (strain ATCC 700550 / JCM 31522 / CIP 106686 / LMG 19005 / NCIMB 14063 / MR-1): rph (Q8E9L4)
- Shewanella pealeana (strain ATCC 700345 / ANG-SQ1): rph (A8H9B7)
- Shewanella piezotolerans (strain WP3 / JCM 13877): rph (B8CM22)
- Shewanella putrefaciens (strain CN-32 / ATCC BAA-453): rph (A4Y2K5)
- Shewanella sediminis (strain HAW-EB3): rph (A8FQ68)
- Shewanella sp. (strain ANA-3): rph (A0L1S6)
- Shewanella sp. (strain MR-4): rph (Q0HE49)
- Shewanella sp. (strain MR-7): rph (Q0HZV0)
- Shewanella sp. (strain W3-18-1): rph (A1RET8)
- Shewanella woodyi (strain ATCC 51908 / MS32): rph (B1KL12)
- Shigella boydii serotype 18 (strain CDC 3083-94 / BS512): rph (B2TTV7)
- Shigella boydii serotype 4 (strain Sb227): rph (Q31UY3)
- Shigella dysenteriae serotype 1 (strain Sd197): rph (Q329L3)
- Shigella flexneri: rph (Q83PN2)
- Shigella flexneri serotype 5b (strain 8401): rph (Q0SYH0)
- Shigella sonnei (strain Ss046): rph (Q3YW05)
- Shouchella clausii (strain KSM-K16) (Alkalihalobacillus clausii): rph (Q5WEM3)
- Sinorhizobium fredii (strain NBRC 101917 / NGR234): rph (C3MEJ1)
- Sinorhizobium medicae (strain WSM419) (Ensifer medicae): rph (A6U5E0)
- Sodalis glossinidius (strain morsitans): rph (Q2NQT7)
- Solibacter usitatus (strain Ellin6076): rph (Q01NZ9)
- Sphingopyxis alaskensis (strain DSM 13593 / LMG 18877 / RB2256) (Sphingomonas alaskensis): rph (Q1GWJ5)
- Stenotrophomonas maltophilia (strain K279a): rph (B2FT17)
- Stenotrophomonas maltophilia (strain R551-3): rph (B4SU06)
- Streptomyces avermitilis (strain ATCC 31267 / DSM 46492 / JCM 5070 / NBRC 14893 / NCIMB 12804 / NRRL 8165 / MA-4680): rph (Q82D17)
- Streptomyces coelicolor (strain ATCC BAA-471 / A3(2) / M145): rph (Q9S2H7)
- Streptomyces griseus subsp. griseus (strain JCM 4626 / CBS 651.72 / NBRC 13350 / KCC S-0626 / ISP 5235): rph (B1VVV6)
- Stutzerimonas stutzeri (strain A1501) (Pseudomonas stutzeri): rph (A4VGR8)
- Sulfurihydrogenibium sp. (strain YO3AOP1): rph (B2V890)
- Symbiobacterium thermophilum (strain DSM 24528 / JCM 14929 / IAM 14863 / T): rph (Q67SL5)
- Synechococcus elongatus (strain ATCC 33912 / PCC 7942 / FACHB-805) (Anacystis nidulans R2): rph (Q31PB6)
- Synechococcus sp. (strain ATCC 27144 / PCC 6301 / SAUG 1402/1) (Anacystis nidulans): rph (Q5N4V3)
- Synechococcus sp. (strain CC9605): rph (Q3AMY6)
- Synechococcus sp. (strain JA-2-3B'a(2-13)) (Cyanobacteria bacterium Yellowstone B-Prime): rph (Q2JKT3)
- Synechococcus sp. (strain JA-3-3Ab) (Cyanobacteria bacterium Yellowstone A-Prime): rph (Q2JRJ9)
- Syntrophomonas wolfei subsp. wolfei (strain DSM 2245B / Goettingen): rph (Q0AZR6)
- Syntrophus aciditrophicus (strain SB): rph (Q2LTS3)
- Teredinibacter turnerae (strain ATCC 39867 / T7901): rph (C5BLF9)
- Thermoanaerobacter pseudethanolicus (strain ATCC 33223 / 39E) (Clostridium thermohydrosulfuricum): rph (B0KBM5)
- Thermoanaerobacter sp. (strain X514): rph (B0K3T4)
- Thermodesulfovibrio yellowstonii (strain ATCC 51303 / DSM 11347 / YP87): rph (B5YFY8)
- Thermosynechococcus vestitus (strain NIES-2133 / IAM M-273 / BP-1): rph (Q8DLA4)
- Thioalkalivibrio sulfidiphilus (strain HL-EbGR7): rph (B8GPB2)
- Tolumonas auensis (strain DSM 9187 / NBRC 110442 / TA 4): rph (C4L818)
- Trichlorobacter lovleyi (strain ATCC BAA-1151 / DSM 17278 / SZ) (Geobacter lovleyi): rph (B3E3D2)
- Trichormus variabilis (strain ATCC 29413 / PCC 7937) (Anabaena variabilis): rph (Q3M9Q2)
- Tropheryma whipplei (strain TW08/27) (Whipple's bacillus): rph (Q83HF6)
- Tropheryma whipplei (strain Twist) (Whipple's bacillus): rph (Q83FT1)
- Vibrio atlanticus (strain LGP32) (Vibrio splendidus (strain Mel32)): rph (B7VHJ7)
- Vibrio cholerae serotype O1 (strain ATCC 39315 / El Tor Inaba N16961): rph (Q9KVD6)
- Vibrio parahaemolyticus serotype O3:K6 (strain RIMD 2210633): rph (Q87T93)
- Vibrio vulnificus (strain CMCP6): rph (Q8DDX4)
- Vibrio vulnificus (strain YJ016): rph (Q7MPT3)
- Xanthobacter versatilis: rph (A7IID4)
- Xanthomonas campestris pv. campestris (strain 8004): rph (Q4UY39)
- Xanthomonas campestris pv. campestris (strain ATCC 33913 / DSM 3586 / NCPPB 528 / LMG 568 / P 25): rph (Q8P5T5)
- Xanthomonas campestris pv. campestris (strain B100): rph (B0RP96)
- Xanthomonas citri pv. citri (strain 306): rph (Q8PH63)
- Xanthomonas euvesicatoria pv. vesicatoria (strain 85-10) (Xanthomonas campestris pv. vesicatoria): rph (Q3BPR8)
- Xanthomonas oryzae pv. oryzae (strain MAFF 311018): rph (Q2P6N2)
- Xanthomonas oryzae pv. oryzae (strain PXO99A): rph (B2SLL1)
- Xylella fastidiosa (strain 9a5c): rph (Q9PD74)
- Xylella fastidiosa (strain M12): rph (B0U6W7)
- Xylella fastidiosa (strain M23): rph (B2IA38)
- Xylella fastidiosa (strain Temecula1 / ATCC 700964): rph (Q87DG3)
- Yersinia enterocolitica serotype O:8 / biotype 1B (strain NCTC 13174 / 8081): rph (A1JHW7)
- Yersinia pestis: rph (Q8ZJP8)
- Yersinia pestis (strain Pestoides F): rph (A4TSE2)
- Yersinia pestis bv. Antiqua (strain Angola): rph (A9R668)
- Yersinia pestis bv. Antiqua (strain Antiqua): rph (Q1C262)
- Yersinia pestis bv. Antiqua (strain Nepal516): rph (Q1CCZ7)
- Yersinia pseudotuberculosis serotype I (strain IP32953): rph (Q66GE1)
- Yersinia pseudotuberculosis serotype IB (strain PB1/+): rph (B2JYM8)
- Yersinia pseudotuberculosis serotype O:1b (strain IP 31758): rph (A7FCS9)
- Yersinia pseudotuberculosis serotype O:3 (strain YPIII): rph (B1JQX8)
- Zymomonas mobilis subsp. mobilis (strain ATCC 31821 / ZM4 / CP4): rph (Q5NRL6)

This is EC 2.7.7.56, tRNA nucleotidyltransferase.
Other names: phosphate-dependent exonuclease; ribonuclease PH; RNase PH
Class: Transferases (EC 2.-.-.-) > Transferring phosphorus-containing groups (EC 2.7.-.-) > Nucleotidyltransferases (EC 2.7.7.-)
Comments:
- Brings about the final exonucleolytic trimming of the 3'-terminus of tRNA precursors in Escherichia coli by a phosphorolysis, producing a mature 3'-terminus in tRNA and nucleoside diphosphate.
- Not identical with EC 2.7.7.8.
